KRTCAP2: innate immunity interactions
Curated in InnateDB. Organism: Homo sapiens.

- APP physically associates with KRTCAP2 (physical association). protein array, PMID 21832049